bis(isopropyl methyl)phosphonate
Homo sapiens, Comparative Toxicogenomics Database, MeSH C109992

Bis(isopropyl methyl)phosphonate results in increased expression of mRNA:
- DDIT3, HSPA5 (PMID 27665771)

Bis(isopropyl methyl)phosphonate results in increased expression of protein:
- DDIT3, HSPA5 (PMID 27665771)

Bis(isopropyl methyl)phosphonate results in increased phosphorylation of protein:
- EIF2AK3, EIF2S1 (PMID 27665771)

Bis(isopropyl methyl)phosphonate results in increased cleavage of protein:
- CASP3 (PMID 27665771)

Effects on cell and tissue processes:
- bis(isopropyl methyl)phosphonate results in increased cell death, in Brain, Neuroglia, Cell Line, Tumor (PMID 27665771)
- DDIT3 protein affects the reaction [bis(isopropyl methyl)phosphonate results in increased cell death], in Brain, Neuroglia, Cell Line, Tumor (PMID 27665771)
- bis(isopropyl methyl)phosphonate results in decreased cell population proliferation, in Brain, Neuroglia, Cell Line, Tumor (PMID 27665771)
- DDIT3 protein affects the reaction [bis(isopropyl methyl)phosphonate results in decreased cell population proliferation], in Brain, Neuroglia, Cell Line, Tumor (PMID 27665771)
- bis(isopropyl methyl)phosphonate affects regulation of mitochondrial membrane potential, in Brain, Neuroglia, Cell Line, Tumor (PMID 27665771)
